Inositol polyphosphate 5-phosphatase OCRL-1 (gene OCRL, UniProt Q01968, HMDBP01569, locus Xq25); also called Lowe oculocerebrorenal syndrome protein

Organism: Homo sapiens
EC: 3.1.3.36, 3.1.3.56, 3.1.3.86
Location: Cytoplasmic
General function: Involved in inositol or phosphatidylinositol phosphatase activity
Specific function: Converts phosphatidylinositol 4,5-bisphosphate to phosphatidylinositol 4-phosphate. Also converts inositol 1,4,5-trisphosphate to inositol 1,4-bisphosphate and inositol 1,3,4,5-tetrakisphosphate to inositol 1,3,4-trisphosphate. May function in lysosomal membrane trafficking by regulating the specific pool of phosphatidylinositol 4,5-bisphosphate that is associated with lysosomes. Involved in primary cilia assembly.
Domains: Exo_endo_phos (PF03372), RhoGAP (PF00620)

Reactions:
1-phosphatidyl-1D-myo-inositol 4,5-bisphosphate + Water = 1-phosphatidyl-1D-myo-inositol 4-phosphate + Phosphate (experimental data)
1-Phosphatidyl-D-myo-inositol 4,5-bisphosphate + Water = 1-Phosphatidyl-1D-myo-inositol 4-phosphate + Phosphate (experimental data; R04404)

Pathways:
Inositol phosphate metabolism (map00562); Phosphatidylinositol signaling system (map04070)

Associated metabolites:
Hydrogen carbonate; Phosphate; Water

Gene Ontology:
Biological process: small molecule metabolic process; phosphatidylinositol phosphorylation; phosphatidylinositol biosynthetic process; small GTPase mediated signal transduction; phosphatidylinositol dephosphorylation; regulation of small GTPase mediated signal transduction; cilium assembly
Cellular component: cytosol; Golgi stack; early endosome; early endosome membrane; clathrin-coated vesicle; coated pit; phagocytic vesicle membrane; Golgi-associated vesicle; photoreceptor outer segment
Component: cell part; intracellular
Function: hydrolase activity, acting on ester bonds; catalytic activity; hydrolase activity; phosphoric ester hydrolase activity; phosphatase activity; inositol or phosphatidylinositol phosphatase activity
Molecular function: phosphatidylinositol-4,5-bisphosphate 5-phosphatase activity; inositol phosphate phosphatase activity
Process: biological regulation; regulation of biological process; regulation of cellular process; signal transduction

References:
PMID 15489334, PMID 15772651, PMID 1321346, PMID 9048911, PMID 8504307, PMID 7761412, PMID 9430698, PMID 9199559, PMID 9682219, PMID 9632163, PMID 9788721, PMID 10923037, PMID 10767176, PMID 15627218